ZDB-PUB-181013-3 gfi1aa and gfi1b in erythroblast differentiation
GO-CAM causal activity model. Organism: Danio rerio.

Activities:
1. activity of gfi1aa [genetic interaction: PMID 30309860]
   is causally upstream of or within primitive erythrocyte differentiation [genetic interaction: PMID 30309860]
Other statements:
- gfi1aa
- molecular_function
- primitive erythrocyte differentiation

Gene products: gfi1aa